MNXR162318: Pyrroloquinoline quinone synthase

Reaction: 6 2 amino 2 carboxylatoethyl 7 hydroxy 8 oxo 1 2 3 4 7 8 hexahydroquinoline 2 4 dicarboxylate (MNXM1091680) + 3 O2 (MNXM735438) = 2 H2O2 (MNXM732620) + pyrroloquinoline quinol (MNXM765) + 2 H2O (WATER)
Not balanced or not checked.

The same reaction in each source database:
- BiGG PQQH2S (Pyrroloquinoline quinone synthase): 2 H2O H2O + 2 Hydrogen peroxide + Reduced pyrroloquinoline-quinone = 3 O2 O2 + 6  2 amino 2 carboxylatoethyl  7 hydroxy 8 oxo 1 2 3 4 7 8 hexahydroquinoline 2 4 dicarboxylate
